Lta (MGI:MGI:104797)
Organism: Mus musculus
Type: Gene Ontology causal activity model

Annotated activities:
- Lta acts causally upstream of or within positive regulation of type II interferon production [PMID 9834074]
- Lta acts causally upstream of or within defense response to Gram-positive bacterium (input Staphylococcus aureus) [PMID 9834074]
- Lta acts causally upstream of or within humoral immune response [PMID 7636227]
- Lta acts causally upstream of or within lymph node development [PMID 8171322]
- Lta acts causally upstream of or within positive regulation of cell population proliferation [PMID 8171322]
- Lta acts causally upstream of or within inflammatory response [PMID 10415063]
- Lta acts causally upstream of or within positive regulation of humoral immune response mediated by circulating immunoglobulin [PMID 9834074]
- Lta acts causally upstream of or within positive regulation of chronic inflammatory response to antigenic stimulus [PMID 9834074]
- Lta has protein binding; input Spon2 [PMID 14691481]
- Lta has tumor necrosis factor receptor binding [PMID 8387893]